Dronabinol
Saimiri, Comparative Toxicogenomics Database, MeSH D013759

Effects on cell and tissue processes:
- Dronabinol inhibits the reaction [Lithium Chloride results in increased saliva secretion], in Mouth (PMID 32561684)
- Dronabinol inhibits the reaction [Nicotine results in increased saliva secretion], in Mouth (PMID 32561684)
